Organism: Albidiferax ferrireducens (strain ATCC BAA-621 / DSM 15236 / T118) (Rhodoferax ferrireducens)

Member: 3-demethoxyubiquinol 3-hydroxylase, gene coq7 (Rfer_0731), UniProt Q220S2, EC 1.14.99.60
  a 5-methoxy-2-methyl-3-(all-trans-polyprenyl)benzene-1,4-diol + AH2 + O2 = a 3-demethylubiquinol + A + H2O [RHEA:50908]
  Cofactors: Fe cation
  Location: Cell membrane; Peripheral membrane protein
  Function: Catalyzes the hydroxylation of 2-nonaprenyl-3-methyl-6-methoxy-1,4-benzoquinol during ubiquinone biosynthesis.
  Evidence for the pathway: by sequence model
Member: 4-hydroxybenzoate octaprenyltransferase, gene ubiA (Rfer_3680), UniProt Q21S73, EC 2.5.1.39
  all-trans-octaprenyl diphosphate + 4-hydroxybenzoate = 4-hydroxy-3-(all-trans-octaprenyl)benzoate + diphosphate [RHEA:27782]
  Cofactors: Mg(2+)
  Location: Cell inner membrane; Multi-pass membrane protein
  Function: Catalyzes the prenylation of para-hydroxybenzoate (PHB) with an all-trans polyprenyl group. Mediates the second step in the final reaction sequence of ubiquinone-8 (UQ-8) biosynthesis, which is the condensation of the polyisoprenoid side chain with PHB, generating the first membrane-bound Q intermediate 3-octaprenyl-4-hydroxybenzoate.
  Evidence for the pathway: by sequence model
Member: Probable chorismate pyruvate-lyase, gene ubiC (Rfer_3015), UniProt Q21U27, EC 4.1.3.40
  chorismate = 4-hydroxybenzoate + pyruvate [RHEA:16505]
  Location: Cytoplasm
  Evidence for the pathway: by sequence model
Member: 3-octaprenyl-4-hydroxybenzoate carboxy-lyase, gene ubiD (Rfer_0132), UniProt Q223B1, EC 4.1.1.98
  a 4-hydroxy-3-(all-trans-polyprenyl)benzoate + H(+) = a 2-(all-trans-polyprenyl)phenol + CO2 [RHEA:41680]
  Cofactors: prenylated FMN, Mn(2+)
  Location: Cell membrane; Peripheral membrane protein
  Function: Catalyzes the decarboxylation of 3-octaprenyl-4-hydroxy benzoate to 2-octaprenylphenol, an intermediate step in ubiquinone biosynthesis.
  Evidence for the pathway: by sequence model
Member: Ubiquinone biosynthesis O-methyltransferase, gene ubiG (Rfer_2828), UniProt Q21UL3, EC 2.1.1.222, 2.1.1.64
  a 3-demethylubiquinol + S-adenosyl-L-methionine = a ubiquinol + S-adenosyl-L-homocysteine + H(+) [RHEA:44380]
  a 3-(all-trans-polyprenyl)benzene-1,2-diol + S-adenosyl-L-methionine = a 2-methoxy-6-(all-trans-polyprenyl)phenol + S-adenosyl-L-homocysteine + H(+) [RHEA:31411]
  Evidence for the pathway: by sequence model

Pathway: ubiquinone biosynthesis (cofactor biosynthesis) in Albidiferax ferrireducens (strain ATCC BAA-621 / DSM 15236 / T118) (Rhodoferax ferrireducens).
